Pathway figure: Gut microbial metabolites modulate host immune responses via receptor-mediated and epigenetic pathways
Paper: Immunomodulatory role of gut microbial metabolites: mechanistic insights and therapeutic frontiers. Li Zeng, et al. Front Microbiol. 2025;16(NA). PMC12484209, F1
Possible Homo sapiens genes, matched automatically to the figure's text: HDAC4, HDAC6, HDAC1, HDAC3, FFAR3, IL6, FFAR2, CD79A, HCAR2, IL17A, HDAC9, HDAC2, HDAC8, HDAC5, HDAC7, HDAC10, SIRT1, SIRT2, SIRT3, SIRT4, SIRT5, SIRT6, SIRT7, HDAC11, TNF

Caption: Gut microbial metabolites modulate host immune responses via receptor-mediated and epigenetic pathways. Dietary components are metabolized by the gut microbiota to generate diverse microbial metabolites, including SCFAs, SBAs, polyamines, Trp-derived molecules, and lipid derivatives. These metabolites act as key mediators of host-microbiota interactions, influencing immune responses through G protein-coupled receptors (e.g., GPR41, GPR43, and GPR109A), HDACs, and downstream signaling pathways. These coordinated interactions shape cytokine profiles (e.g., IL-6, IL-17, TNF-α, IgA) and maintain immune homeostasis. In dysbiosis, altered metabolite levels can disrupt immune balance, contributing to diseases such as inflammatory bowel disease (IBD), cancer, and autoimmunity. Advances in synthetic biology and AI-based tools offer novel avenues for microbiota-targeted therapies using engineered probiotics or nanoparticle delivery systems
